Curated chemical-gene interactions, Comparative Toxicogenomics Database
Organism: Rattus norvegicus

The compound results in decreased expression of protein:
- Pth (PMID 11305809)

Interactions in context:
- PTGS1 protein results in increased susceptibility to the compound (PMID 10653606)
- [Resveratrol results in decreased activity of PTGS1 protein] which results in decreased susceptibility to the compound (PMID 10653606)

Effects on cell and tissue processes:
- the compound results in decreased cell differentiation, in Skull, Cells, Cultured (PMID 8419147)

Compound: 24,25-Dihydroxyvitamin D 3 (MeSH D015650)
